MNXR99407: Fatty acyl ACP synthase n C181ACP mitochondrial

Reaction: CO2 + 3 NADP(+) + acyl carrier protein + Cis-octadec-11-enoyl-[acyl-carrier protein] (n-C18:1) + 3 H2O = palmitoyl-[acyl-carrier protein] + carboxyacetyl-[acyl-carrier protein] + O2 + 3 NADPH
Not balanced or not checked.
Compounds:
- CO2 (MNXM13; chebi:16526), CO2, charge 0, SMILES O=C=O
- NADP(+) (MNXM5; chebi:58349), C21H25N7O17P3, charge -3, SMILES NC(=O)C1=CC=C[N+]([C@@H]2O[C@H](COP(=O)([O-])OP(=O)([O-])OC[C@H]3O[C@@H](N4C=NC5=C4N=CN=C5N)[C@H](OP(=O)([O-])[O-])[C@@H]3O)[C@@H](O)[C@H]2O)=C1
- acyl carrier protein (named as in the source reaction)
- Cis-octadec-11-enoyl-[acyl-carrier protein] (n-C18:1) (MNXM89950; biggM:octeACP), C29H53N2O8PS*, charge -1, SMILES [*]OP(=O)([O-])OCC(C)(C)C(O)C(=O)NCCC(=O)NCCSC(=O)CCCCCCCCCCCCCCCC=C
- H2O (WATER; mnx:WATER), H2O, charge 0, SMILES [H]O[H]
- palmitoyl-[acyl-carrier protein] (MNXM728536; chebi:5697), C16H31OS*, charge 0, SMILES [*]SC(=O)CCCCCCCCCCCCCCC
- carboxyacetyl-[acyl-carrier protein] (MNXM731937; chebi:17330), C3H3O3S*, charge 0, SMILES [*]SC(=O)CC(=O)O
- O2 (MNXM735438; chebi:15379), O2, charge 0, SMILES O=O
- NADPH (MNXM738702; chebi:57783), C21H26N7O17P3, charge -4, SMILES NC(=O)C1=CN([C@@H]2O[C@H](COP(=O)([O-])OP(=O)([O-])OC[C@H]3O[C@@H](N4C=NC5=C4N=CN=C5N)[C@H](OP(=O)([O-])[O-])[C@@H]3O)[C@@H](O)[C@H]2O)C=CC1

The same reaction in each source database:
- BiGG FAS181ACPm (Fatty acyl ACP synthase n C181ACP mitochondrial): Acyl carrier protein + CO2 CO2 + 3 H2O H2O + 3 Nicotinamide adenine dinucleotide phosphate + Cis-octadec-11-enoyl-[acyl-carrier protein] (n-C18:1) = 4 H+ + Malonyl-[acyl-carrier protein] + 3 Nicotinamide adenine dinucleotide phosphate - reduced + O2 O2 + Palmitoyl-ACP (n-C16:0ACP)
